Regulon: QorR regulon
Species: Kocuria rhizophila DC2201
Database: RegPrecise 3
Biological process: Energy metabolism
Regulator family: HxlR
Regulog: QorR - Micrococcineae
Regulator type: Transcription factor
Regulation mode: repressor
Size: 1 genes in 1 operons
Method: comparative genomics reconstruction; positions are relative to the first gene's start codon

Regulated operons:
Operon qorB
  Sites: AGTGCCTTACTGCGAAGTGCG at -92 (score 4.6); TGTACCTTCCGTCAAGGACCC at -35 (score 4.5)
  qorB (KRH_16940): Quinone oxidoreductase 2, NAD(P)H dependent (EC 1.6.5.2)
